Cd300lb: innate immunity interactions
Curated in InnateDB. Organism: Mus musculus.

Havcr1 physically associates with Cd300lb (physical association). coimmunoprecipitation, pro-B cell, peripheral blood, PMID 20566714